PGD: innate immunity interactions
Curated in InnateDB. Organism: Homo sapiens.

- ISG15 interacts with PGD (physical association). affinity chromatography technology, PMID 16009940; unspecified method, epithelial cell, cervical cancer cell line, PMID 16009940